Reactions and enzymes of one metabolic pathway
- lycopene beta-cyclase (EC 5.5.1.19) [Arabidopsis thaliana LCY1]: delta-carotene = alpha-carotene
   note: lycopene beta cyclase; natural substrates
   ids: KEGG R06962; MetaCyc RXN1F-148; BRENDA BS427424
-  (EC 1.14.99): H+ + alpha-carotene + NADPH + dioxygen = zeinoxanthin + NADP+ + H2O
   note: natural substrates
   ids: MetaCyc RXN-5961
- carotenoid epsilon hydroxylase (EC 1.14.14.158) [Arabidopsis thaliana CYP97C1]: zeinoxanthin + reduced [NADPH-hemoprotein reductase] + dioxygen = lutein + oxidized [NADPH-hemoprotein reductase] + H2O
   note: natural substrates, generic, protein
   ids: MetaCyc RXN-5962
Gene names in square brackets are Swiss-Prot proteins with that EC number.

Pathway: lutein biosynthesis (MetaCyc pathway; reactions matched in BKMS-react)